Ortholog: O104-antigen biosynthesis beta-1,3-galactosyltransferase
KEGG ortholog K23251
Symbol: wbwC

Pathways:
  O-Antigen repeat unit biosynthesis (map00542)
